Serpinb12 (MGI:MGI:1919119)
Organism: Mus musculus
Type: Gene Ontology causal activity model

Annotated activities:
- Serpinb12 acts causally upstream of or within hematopoietic progenitor cell differentiation [mutant phenotype: PMID 24029230]